Organism: Homo sapiens
Category: Metabolic

## Compounds and other labels in the diagram
Organic halide

## References
PMID 31082163

Pathway: Gluconeogenesis eq.2 (PW226844)